Taurine and hypotaurine metabolism in Clostridium luticellarii
Subsystem of Scott2024 - Genome-scale metabolic model of Clostridium luticellarii (BioModels MODEL2411260001), a genome-scale metabolic model of Clostridium luticellarii. It holds 2 reactions and 2 genes.
The model assigns no subsystems; reactions are grouped by the KEGG pathway of their KEGG reaction, so a group may be only a fragment of its pathway.

reaction | equation | compartment | EC | gene rule | PMID
ACKr: Acetate kinase | Acetate + ATP <-> Acetyl phosphate + ADP | cytosol | 2.7.2.15, 2.7.2.1 | CLJU_RS06265 | -
PTAr: Phosphotransacetylase | Acetyl-CoA + Phosphate <-> Acetyl phosphate + CoA | cytosol | 2.3.1.8 | CLJU_RS06260 | -